One subsystem of OptFlux repository model iVS941, a genome-scale metabolic model of Methanosarcina acetivorans C2A: 1 reaction and 2 genes.
The model file names no subsystems; reactions are grouped by the subsystem or pathway that their identifiers have in BiGG, VMH, KEGG or MetaCyc, so a group may be only a fragment of its pathway.

reaction | equation | compartment | EC | gene rule | PMID
S Adenosyl L methionine phosphatidylethanolamine N methyltransferase | S Adenosyl L methionine + Phosphatidylethanolamine ⇌ S Adenosyl L homocysteine + Phosphatidyl N methylethanolamine | cytosol | - | MA_RS04020 [MA0769] or MA_RS22180 [MA4248] | -

Genes: MA_RS04020, MA_RS22180

Subsystem: Glycerophospholipid metabolism